twist1a (ZFIN:ZDB-GENE-000210-6)
GO-CAM causal activity model. Organism: Danio rerio.

Annotated activities:
- twist1a acts causally upstream of or within sprouting angiogenesis [genetic interaction: PMID 27245171]
- twist1a acts causally upstream of or within pharyngeal system development [genetic interaction: PMID 22589745]